Defective NTHL1 substrate processing

Organism: Homo sapiens
Source: Reactome R-HSA-9630221

NTHL1 D239Y is produced as a consequence of a single nucleotide polymorphism (SNP) rs3087468 in the NTHL1 gene. The frequency of this polymorphism varies in different populations. Substitution of aspartic acid residue at position 239 with tyrosine results in an NTHL1 protein that is still able to bind to damaged DNA but appears to have impaired glycosylase activity. Expression of NTHL1 D239Y in non-transformed human and mouse mammary epithelial cells increases genomic instability and leads to neoplastic transformation, acting as a dominant negative for wild-type NTHL1, through competition for substrate binding (Galick et al. 2013). It is uncertain if heterozygosity for NTHL1 D239Y polymorphism increases predisposition to cancer.
Evidence (PubMed): 23940330

Parent pathway: Defective Base Excision Repair Associated with NTHL1

Steps (the source gives no order):

1. NTHL1 D239Y does not cleave thymine glycol (Tg)
Failed reaction: it does not take place, and no products form. Normal inputs: NTHL1 D239Y:Tg-dsDNA
Location: nucleoplasm
In the NTHL1 D239Y variant, the substitution of aspartic acid residue at position 239 with tyrosine results in an NTHL1 protein that is still able to bind to damaged DNA containing thymine glycol (Tg), but is unable to cleave Tg (Galick et al. 2013).
Where:
  NTHL1 D239Y:Tg-dsDNA = complex of Tg-dsDNA, NTHL1 D239Y
Evidence (PubMed): 23940330

2. NTHL1 D239Y does not cleave dihydrouracil (DHU)
Failed reaction: it does not take place, and no products form. Normal inputs: NTHL1 D239Y:DHU-dsDNA
Location: nucleoplasm
In the NTHL1 D239Y variant, the substitution of aspartic acid residue at position 239 with tyrosine results in an NTHL1 protein that is still able to bind to damaged DNA containing dihydrouracil (DHU), but is unable to cleave DHU (Galick et al. 2013).
Where:
  NTHL1 D239Y:DHU-dsDNA = complex of NTHL1 D239Y, DHU-dsDNA
Evidence (PubMed): 23940330

Members (1): NTHL1